L-ascorbate-specific enzyme II complex
Organism: Escherichia coli K-12
Complex Portal accession: CPX-5967
Also called: L-ascorbic acid PTS permease complex; L-ascorbate permease complex; PTS system L-ascorbate-specific EII complex; sgaTBA complex; ulaABC complex

Involved in the transport of L-ascorbic acid across the cell membrane as part of the phosphoenolpyruvate:sugar phosphotransferase system (PTS). A phosphoryl group is transferred from hpr (P0AA04) to ulaC (IIA), from ulaC to ulaB (IIB) and finally from ulaB onto the incoming sugar bound to membrane-embedded laA (IIC).

Properties: The bacterial phosphoenolpyruvate:sugar phosphotransferase system (PTS) couples a phosphorylation cascade to active sugar translocation across the membrane. The first two steps of the PTS involve autophosphorylation of enzyme I (EI, P08839) by phosphoenolpyruvate and subsequent phosphoryl transfer to a histidine phosphocarrier protein (hpr). The phosphoryl group is transferred from HPr to a sugar-specific permease complex. The EII complexes usually consist of three proteins or protein domains, IIA, IIB and IIC, The IIA and IIB proteins are cytoplasmic phosphoryl carrier proteins or protein domains while the membrane-embedded IIC proteins/domains catalyze sugar phosphorylation concomitantly with sugar uptake into the cytoplasm.

Gene Ontology: L-ascorbic acid binding (GO:0031418); L-ascorbic acid transmembrane transport (GO:0015882); L-ascorbic acid transmembrane transporter activity (GO:0015229); protein-phosphocysteine-L-ascorbate-phosphotransferase system transporter activity (GO:0090585); transmembrane transporter complex (GO:1902495); phosphoenolpyruvate-dependent sugar phosphotransferase system (GO:0009401)

Components:
ulaA (Ascorbate-specific PTS system EIIC component, UniProt P39301)
ulaC (Ascorbate-specific PTS system EIIA component, UniProt P69820)
ulaB (Ascorbate-specific PTS system EIIB component, UniProt P69822)

Ligands: L-ascorbate (CHEBI:38290)
EC: 2.7.1.194
Rhea reactions: RHEA:42436
Evidence: biological system reconstruction evidence based on inference from background scientific knowledge used in manual assertion (ECO:0005547)
References: PMID 16339738, PMID 23985145, PMID 12644495